# Salbutamol Drug Metabolism Action Pathway (PW145099)

Organism: Homo sapiens
Category: Drug Action

## Compounds and other labels in the diagram
Salbutamol